RGL1: innate immunity interactions
Curated in InnateDB. Organism: Homo sapiens.

- APP interacts with RGL1 (physical association). protein array, PMID 21832049